Caffeine in myocytes
Organism: Homo sapiens. WikiPathways WP5603.
Classified as: smooth muscle cell; cell of skeletal muscle; cardiac muscle cell; muscle cell

Caffeine promotes intracellular calcium release by activating ryanodine receptors on the sarcoplasmic reticulum of skeletal and smooth muscle, enhancing muscle contraction.  Inspired by Figure 1 in Kumar and Lipshultz, 2019.

Interactions (the order is not curated; it follows the arrows of the diagram):
1. Ca²⁺ [endoplasmic reticulum] -- Ca²⁺ [endoplasmic reticulum]
2. Ca²⁺ [endoplasmic reticulum] stimulates TNNC1:TNNC2:TNNI1:TNNI2:TNNI3:TNNT1:TNNT2:TNNT3 complex
3. TNNC1:TNNC2:TNNI1:TNNI2:TNNI3:TNNT1:TNNT2:TNNT3 complex binds (TPM1, TPM3, TPM2, TPM4)
4. (TPM1, TPM3, TPM2, TPM4) binds (ACTA1, ACTC1, ACTG1, ACTA2, ACTB, ACTG2)
5. (ACTA1, ACTC1, ACTG1, ACTA2, ACTB, ACTG2) binds Myosin
6. Caffeine stimulates (RYR1, RYR2, RYR3)
7. (RYR1, RYR2, RYR3) catalyses RYR2 [endoplasmic reticulum]

Also drawn, without a connecting line: MYL1; MYL2; MYH1; MYH2; MYL3; MYL11; MYH3; MYH4; MYH16; MYH6; MYH7; MYH8; MYH13; Excitation contraction coupling; Diaphragmatic contractility; Inotropy; Chronotropy; MYH11; MYL6; MYL9

Genes and proteins (37): RYR1, RYR2, RYR3, TPM1, TPM3, TPM2, TPM4, ACTA1, ACTC1, ACTG1, ACTA2, ACTB, ACTG2, MYH1, MYH3, MYH16, MYH7, MYH2, MYH4, MYH6, MYH8, MYH13, MYL1, MYL3, MYL2, MYL11, MYH11, MYL9, MYL6, TNNC1, TNNC2, TNNI1, TNNI2, TNNI3, TNNT1, TNNT2, TNNT3

Metabolites: Caffeine (CHEBI:27732), Ca²⁺ (CHEBI:29108)

Linked pathways: Blood vessels; Neurons; Myocytes
Diagram labels: Mechanism of action of caffeine on:; Skeletal muscle cell; Myocyte; Myosin heavy chain; Myosin light chain; Caffeine boosts muscle contraction by increasing calcium release from the sarcoplasmic reticulum.; Ryanodine receptor; Cardiac muscle cell; Myofilament; Troponin; Tropomyosin; Actin; Smooth muscle cell
Notes on components:
- RYR1: "RyR" in source
- RYR2: "RyR" in source
- RYR3: "RyR" in source
- TPM1: "TM" in source
- TPM3: "TM" in source
- TPM2: "TM" in source
- TPM4: "TM" in source
- ACTA1: "A" in source
- ACTC1: "A" in source
- ACTG1: "A" in source
- ACTA2: "A" in source
- ACTB: "A" in source
- ACTG2: "A" in source
- MYH1: "M" in source
- MYH3: "M" in source
- MYH16: "M" in source
- MYH7: "M" in source
- MYH2: "M" in source
- MYH4: "M" in source
- MYH6: "M" in source
- MYH8: "M" in source
- MYH13: "M" in source
- MYL1: "M" in source
- MYL3: "M" in source
- MYL2: "M" in source
- MYL11: "M" in source
- MYH11: "M" in source
- MYL9: "M" in source
- MYL6: "M" in source
References:
- Kumar VHS et al. (2019) Caffeine and Clinical Outcomes in Premature Neonates. Children (Basel). PMID 31653108